Pathways to apoptosis
Insights on the crosstalk among different cell death mechanisms. Georgette Eskander, et al. Cell Death Discov. 2025;11(NA). PMC11811070, F1

The extrinsic pathway (left side) is initiated by the binding of death ligands, such as FasL or TNF-α, to their respective death receptors on the cell surface, leading to the recruitment of adaptor proteins and the activation of initiator caspase-8. Caspase-8 then activates downstream effector caspases, including caspase-3 and caspase-7, resulting in cell death. The intrinsic pathway (right side) is triggered by intracellular stress signals, such as DNA damage or oxidative stress, which cause mitochondrial outer membrane permeabilization through BAX and BAK activation. This releases cytochrome c into the cytosol, forming the apoptosome complex and activating initiator caspase-9. Both pathways converge on the activation of effector caspases, culminating in apoptotic cell death

Possible Homo sapiens genes, matched automatically to the figure's text: FAS, TNF, FADD, TRADD, TRAF2, BAX, BID, BCL2
